Reaction: UDP + alpha,alpha-trehalose + H(+) = UDP-alpha-D-glucose + aldehydo-D-glucose
Mass and charge balanced.

The same reaction in each source database:
- ModelSEED: D-Glucose + UDP-GLUCOSE = UDP + TRHL

Names: RXN-9613.c

Source identifiers: ModelSEED rxn25702
MetaNetX MNXR177519
